(E)-1-(Glutathione-S-yl)-omega-(methylthio)pentylhydroximate + H2O <=> (E)-1-(L-Cysteinylglycine-S-yl)-N-hydroxy-omega-(methylsulfanyl)pentan-1-imine + L-Glutamate
KEGG reaction R13764

## Equation
(E)-1-(Glutathione-S-yl)-omega-(methylthio)pentylhydroximate + H2O <=> (E)-1-(L-Cysteinylglycine-S-yl)-N-hydroxy-omega-(methylsulfanyl)pentan-1-imine + L-Glutamate
